Pathway figure: Role of PAK signaling in response to inflammation, altered microbiota and hyperglycemia
Paper: p-21 Activated Kinase as a Molecular Target for Chemoprevention in Diabetes . Kyle Dammann, et al. Geriatrics (Basel). 2018 Dec;3(4):73. PMC6371191, F5
Automatic matches of the figure's words to Homo sapiens gene names (unchecked): TLR4, PAK1, GSK3B, APC, CTNNB1, RELA, JUN

Caption: Role of PAK signaling in response to inflammation, altered microbiota and hyperglycemia. Image is read from left to right. (Far left) Binding of a Wnt ligand to the Frizzled receptor disrupts the multi-subunit destruction complex consisting of Axin, Dvl, GSK3beta, and APC, which normally tags Beta-catenin to the proteasome. Here, beta-catenin is no longer degraded but moves to the nucleus where it binds to TCF/LEF and initiates transcription of target genes involved in cell cycle progression, proliferation and survival. (Low left) Ligand binding to PPARγ results in its activation and nuclear translocation where it then binds RXR and induces its own transcription as well as genes involved in glucose homeostasis and lipid transport. PPARγ directly inhibits Beta-catenin and the NF-κB subunit RelA. (Central) Inflammatory cytokines like TNFalpha or microbial products such as EspG or lipopolysaccharides (LPS), result in PAK1 activation. PAK1 phosphorylates Beta-catenin and leads to its stabilization and full transcriptional activation. PAK1 phosphorylates JNK and activates the IKK complex which disrupts RelA from IkB and leading to transcription of genes involved in inflammation and survival. Hyperglycemia results in insulin stimulation of RTKs which further activate PAK1 or directly contribute to a PI3K/AKT/mTOR pathway. PAK1 may also directly contribute to activation of PI3K or mTOR or vice versa. Note that activation of the mTOR1-Raptor complex leads to transcription of PPARγ. As PPARγ levels increase they fulfill their role in the nucleus and cytoplasm. RAS is a key component of the MAPK and PI3K pathway. MAPK-ERK signaling results in activation of JUN and FOS (nucleus) and inhibits PPARγ (cytoplasm). (Far right) RAC1/CDC42 are small Rho-GTPases, which also lead to PAK1 activation. PAK1 stimulates the MAPK-ERK cascade and also inhibits PPARγ.
